toporsa (ZFIN:ZDB-GENE-030131-6401)
Organism: Danio rerio
Type: Gene Ontology causal activity model

Annotated activities:
- toporsa acts causally upstream of or within retina layer formation [PMID 21159800]